A compound

## Properties
* Formula: C14H20NO5R

## Reactions
* Jasmonoyl-L-amino acid + [Reduced NADPH---hemoprotein reductase] + Oxygen <=> this compound + [Oxidized NADPH---hemoprotein reductase] + H2O (R11806, EC 1.14.14.48)
* this compound + 2 [Reduced NADPH---hemoprotein reductase] + 2 Oxygen <=> 12-Hydroxy-12-oxojasmonoyl-L-amino acid + 2 [Oxidized NADPH---hemoprotein reductase] + 3 H2O (R11807, EC 1.14.14.49)
* this compound + [Reduced NADPH---hemoprotein reductase] + Oxygen <=> 12-Oxojasmonoyl-L-amino acid + [Oxidized NADPH---hemoprotein reductase] + 2 H2O (R11808, EC 1.14.14.49)

Name of this compound: 12-Hydroxyjasmonoyl-L-amino acid
KEGG compound C21696

## Comment
* Generic compound in reaction hierarchy

## Cross-references
* PubChem: 350078273
